Pathway: FMN biosynthesis
Organism: Methanosarcina acetivorans (strain ATCC 35395 / DSM 2834 / JCM 12185 / C2A)

Class: Cofactor biosynthesis

Sub-pathway: FMN from riboflavin (CTP route)
Step 1 of 1: Riboflavin kinase, gene ribK (MA_0547), UniProt Q8TT90, EC 2.7.1.161
  riboflavin + CTP = CDP + FMN + H(+) [RHEA:25021]
  Cofactors: Mg(2+)
  Function: Catalyzes the CTP-dependent phosphorylation of riboflavin (vitamin B2) to form flavin mononucleotide (FMN).
